MNXR198330: flavonol-3-O-triglucoside O-coumaroyltransferase

Reaction: 4-coumaroyl-CoA + a flavonol 3-O-beta-D-glucosyl-(1->2)-beta-D-glucosyl-(1->2)-beta-D-glucoside = CoA + a flavonol 3-O-[6-(4-coumaroyl)-beta-D-glucosyl-(1->2)-beta-D-glucosyl-(1->2)-beta-D-glucoside]
Mass and charge balanced.
Compounds:
- 4-coumaroyl-CoA (MNXM1363815; chebi:57355), C30H38N7O18P3S, charge -4, SMILES CC(C)(COP(=O)([O-])OP(=O)([O-])OC[C@H]1O[C@@H](N2C=NC3=C2N=CN=C3N)[C@H](O)[C@@H]1OP(=O)([O-])[O-])[C@@H](O)C(=O)NCCC(=O)NCCSC(=O)C=CC1=CC=C(O)C=C1
- a flavonol 3-O-beta-D-glucosyl-(1->2)-beta-D-glucosyl-(1->2)-beta-D-glucoside (MNXM734131; chebi:52143), C33H31O18*9, charge 0, SMILES [*]C1=C([*])C([*])=C(C2=C(O[C@@H]3O[C@H](CO)[C@@H](O)[C@H](O)[C@H]3O[C@@H]3O[C@H](CO)[C@@H](O)[C@H](O)[C@H]3O[C@@H]3O[C@H](CO)[C@@H](O)[C@H](O)[C@H]3O)C(=O)C3=C(O2)C([*])=C([*])C([*])=C3[*])C([*])=C1[*]
- CoA (MNXM727276; chebi:57287), C21H32N7O16P3S, charge -4, SMILES CC(C)(COP(=O)([O-])OP(=O)([O-])OC[C@H]1O[C@@H](N2C=NC3=C2N=CN=C3N)[C@H](O)[C@@H]1OP(=O)([O-])[O-])[C@@H](O)C(=O)NCCC(=O)NCCS
- a flavonol 3-O-[6-(4-coumaroyl)-beta-D-glucosyl-(1->2)-beta-D-glucosyl-(1->2)-beta-D-glucoside] (MNXM731829; chebi:52268), C42H37O20*9, charge 0, SMILES [*]C1=C([*])C([*])=C(C2=C(O[C@@H]3O[C@H](CO)[C@@H](O)[C@H](O)[C@H]3O[C@@H]3O[C@H](CO)[C@@H](O)[C@H](O)[C@H]3O[C@@H]3O[C@H](COC(=O)/C=C/C4=CC=C(O)C=C4)[C@@H](O)[C@H](O)[C@H]3O)C(=O)C3=C(O2)C([*])=C([*])C([*])=C3[*])C([*])=C1[*]
EC numbers: 2.3.1.173 (flavonol-3-O-triglucoside O-coumaroyltransferase)

The same reaction in each source database:
- Rhea 22160: a flavonol 3-O-beta-D-glucosyl-(1->2)-beta-D-glucosyl-(1->2)-beta-D-glucoside + 4-coumaroyl-CoA = a flavonol 3-O-[6-(4-coumaroyl)-beta-D-glucosyl-(1->2)-beta-D-glucosyl-(1->2)-beta-D-glucoside] + CoA
